Reaction: Dolichol phosphate, human liver homolog (MNXM145597) + 10 M LPAREN em RPAREN 3gacpail hs (MNXM147142) = Dolichyl phosphate D-mannose, human liver homolog (MNXM145684) + 10 Glycophosphatidylinositol (GPI) anchor precursor (3-(phosphoethanolaminyl-mannosyl)-glucosaminyl-acylphosphatidylinositol) (H8) (MNXM6282)
Not balanced or not checked.
Compounds:
- Dolichol phosphate, human liver homolog (MNXM145597; biggM:dolp__L)
- M LPAREN em RPAREN 3gacpail hs (MNXM147142; biggM:m_em_3gacpail_hs)
- Dolichyl phosphate D-mannose, human liver homolog (MNXM145684; biggM:dolmanp__L)
- Glycophosphatidylinositol (GPI) anchor precursor (3-(phosphoethanolaminyl-mannosyl)-glucosaminyl-acylphosphatidylinositol) (H8) (MNXM6282; biggM:gpi_hs)

The same reaction in each source database:
- BiGG: H+ + 0.1 Dolichol phosphate, human liver homolog + M LPAREN em RPAREN 3gacpail hs r = 0.1 Dolichyl phosphate D-mannose, human liver homolog + Glycophosphatidylinositol (GPI) anchor precursor (3-(phosphoethanolaminyl-mannosyl)-glucosaminyl-acylphosphatidylinositol) (H8)

Names: H8 mannosyltransferase, endoplasmic reticulum

Source identifiers: BiGG H8MTer_L
MetaNetX MNXR143161
